glutamate degradation III (GLUTAMOLYSIS-PWY)

Organism: Pseudomonas aeruginosa PAO1
Source: PAMDB

Proteins
2-oxoglutarate dehydrogenase E1 component (sucA, PA1585); Dihydrolipoyllysine-residue succinyltransferase component of 2-oxoglutarate dehydrogenase complex (sucB, PA1586); Glutamate synthase [NADPH] large chain (gltB, PA5036); Succinyl-CoA ligase [ADP-forming] subunit alpha (sucD, PA1589); Glutamate synthase [NADPH] small chain (gltD, PA5035); Succinyl-CoA ligase [ADP-forming] subunit beta (sucC, PA1588); NADP-specific glutamate dehydrogenase (gdhA, PA4588); dihydrolipoamide dehydrogenase 3 LPD-3 (lpd3, PA4829)

Metabolites
Hydrogen ion; ADP; ATP; Water; NADPH; NADP+; Ammonium; phosphate; coenzyme A; Carbon dioxide; succinate; succinyl-CoA; alpha-Ketoglutarate; L-glutamate